Kcnj3 (MGI:MGI:104742)
GO-CAM causal activity model. Organism: Mus musculus.

Annotated activities:
- Kcnj3 has G-protein activated inward rectifier potassium channel activity [author statement supported by traceable reference: PMID 7926018]